Syt9 (MGI:MGI:1926373)
GO-CAM causal activity model. Organism: Mus musculus.

Annotated activities:
- Syt9 has protein binding; input Wnk1 [PMID 15350218]
Other statements:
- Syt9 (located in dense core granule (part of brain)) [PMID 16407767]